Thiamine metabolism in an organism that the file does not name
Subsystem of OptFlux repository model iCyc792, a genome-scale metabolic model of an organism that the file does not name. It holds 8 reactions and 7 genes.
The model file names no subsystems; reactions are grouped by the subsystem or pathway that their identifiers have in BiGG, VMH, KEGG or MetaCyc, so a group may be only a fragment of its pathway.

- Pyruvate + H+ + Glyceraldehyde3-phosphate => CO2 + 1-deoxy-D-xylulose5-phosphate in the cytosol. 1-Deoxy-D-xylulose-5-phosphate pyruvate-lyase (carboxylating) (EC 2.2.1.7), encoded by PCC7424_4569.
- Thiamin + Pyridine <=> Heteropyrithiamine + 4-Methyl-5--2-hydroxyethyl-thiazole in the cytosol. Thiamin:beta 2-methyl-4-aminopyrimidine-5-methenyltransferase (EC 2.5.1.2), encoded by PCC7424_0400.
- H2O + Thiamin => H+ + Toxopyrimidine + 4-Methyl-5--2-hydroxyethyl-thiazole in the cytosol. Thiamin hydrolase (EC 3.5.99.2), encoded by PCC7424_1007.
- ATP + Toxopyrimidine => ADP + 4-Amino-5-phosphomethyl-2-methylpyrimidine in the cytosol. ATP:4-amino-5-hydroxymethyl-2-methylpyrimidine 5-phosphotransferase (EC 2.7.1.49), encoded by PCC7424_5022.
- ATP + 4-Amino-5-phosphomethyl-2-methylpyrimidine => ADP + 4-Amino-2-methyl-5-diphosphomethylpyrimidine in the cytosol. ATP:4-amino-2-methyl-5-phosphomethylpyrimidine phosphotransferase (EC 2.7.4.7), encoded by PCC7424_5022.
- H+ + 4-Methyl-5--2-phosphoethyl-thiazole + 4-Amino-2-methyl-5-diphosphomethylpyrimidine => PPi + Thiamine phosphate in the cytosol. 2-Methyl-4-amino-5-hydroxymethylpyrimidine-diphosphate:4-methyl-5- (EC 2.5.1.3), encoded by PCC7424_2908.
- ATP + Thiamine phosphate => ADP + TPP in the cytosol. ATP:thiamin-phosphate phosphotransferase (EC 2.7.4.16), encoded by PCC7424_0194.
- H2O + TPP => H+ + Phosphate + Thiamine phosphate in the cytosol. TPP phosphohydrolase (EC 3.6.1.15), encoded by PCC7424_0358.